ADRA2B: innate immunity interactions
Curated in InnateDB. Organism: Homo sapiens.

- EIF2B1 interacts with ADRA2B (physical association). pull down, PMID 9235896